Target: TRAV35
Organism: Homo sapiens
Identifier: P0DPF4
Protein name: T cell receptor alpha variable 35

Regulation collected from pathway and interaction resources:
AR (Androgen receptor) regulates transcription of TRAV35 [HTRIdb; PMID 20610535]

Intercellular roles and location: plasma membrane, receptor